DDX6: innate immunity interactions
Curated in InnateDB. Organism: Homo sapiens.

AES interacts with DDX6 (physical association). two hybrid, PMID 25416956
Complex of 16 interactors (physical association). pull down, epithelial cell, embryonic kidney cell line, PMID 21827211
DDX6 interacts with UBB (physical association). deubiquitinase assay, T cell, T-lymphocyte cell line, PMID 24816145